# (Gal)3 (GlcNAc)5 (LFuc)1 (Man)3 (Neu5Ac)3 (Asn)1
KEGG glycan G10732

Properties:
Mass: 3008.7 (Asn)
Composition: (Gal)3 (GlcNAc)5 (LFuc)1 (Man)3 (Neu5Ac)3 (Asn)1
